Pathway: L-methionine biosynthesis via salvage pathway
Organism: Pseudomonas paraeruginosa (strain DSM 24068 / PA7) (Pseudomonas aeruginosa (strain PA7))

Class: Amino-acid biosynthesis

Sub-pathway: L-methionine from S-methyl-5-thio-alpha-D-ribose 1-phosphate
Step 1 of 6: Methylthioribose-1-phosphate isomerase, gene mtnA (PSPA7_1960), UniProt A6V2Q6, EC 5.3.1.23
  5-(methylsulfanyl)-alpha-D-ribose 1-phosphate = 5-(methylsulfanyl)-D-ribulose 1-phosphate [RHEA:19989]
  Function: Catalyzes the interconversion of methylthioribose-1-phosphate (MTR-1-P) into methylthioribulose-1-phosphate (MTRu-1-P).
  Evidence for the pathway: by sequence model
Step 2 of 6: Methylthioribulose-1-phosphate dehydratase, gene mtnB (PSPA7_3589), UniProt A6V7A8, EC 4.2.1.109
  5-(methylsulfanyl)-D-ribulose 1-phosphate = 5-methylsulfanyl-2,3-dioxopentyl phosphate + H2O [RHEA:15549]
  Cofactors: Zn(2+)
  Function: Catalyzes the dehydration of methylthioribulose-1-phosphate (MTRu-1-P) into 2,3-diketo-5-methylthiopentyl-1-phosphate (DK-MTP-1-P).
  Evidence for the pathway: by sequence model
Step 3 of 6: Enolase-phosphatase E1, gene mtnC (PSPA7_3587), UniProt A6V7A6, EC 3.1.3.77
  5-methylsulfanyl-2,3-dioxopentyl phosphate + H2O = 1,2-dihydroxy-5-(methylsulfanyl)pent-1-en-3-one + phosphate [RHEA:21700]
  Cofactors: Mg(2+)
  Evidence for the pathway: by sequence model
Step 4 of 6: Enolase-phosphatase E1, gene mtnC (PSPA7_3587), UniProt A6V7A6, EC 3.1.3.77
  5-methylsulfanyl-2,3-dioxopentyl phosphate + H2O = 1,2-dihydroxy-5-(methylsulfanyl)pent-1-en-3-one + phosphate [RHEA:21700]
  Cofactors: Mg(2+)
  Evidence for the pathway: by sequence model
Step 5 of 6: Acireductone dioxygenase, gene mtnD (PSPA7_3588), UniProt A6V7A7, EC 1.13.11.54, 1.13.11.53
  1,2-dihydroxy-5-(methylsulfanyl)pent-1-en-3-one + O2 = 3-(methylsulfanyl)propanoate + CO + formate + 2 H(+) [RHEA:14161]
  1,2-dihydroxy-5-(methylsulfanyl)pent-1-en-3-one + O2 = 4-methylsulfanyl-2-oxobutanoate + formate + 2 H(+) [RHEA:24504]
  Cofactors: Fe(2+), Ni(2+)
  Function: Catalyzes 2 different reactions between oxygen and the acireductone 1,2-dihydroxy-3-keto-5-methylthiopentene (DHK-MTPene) depending upon the metal bound in the active site. Fe-containing acireductone dioxygenase (Fe-ARD) produces formate and 2-keto-4-methylthiobutyrate (KMTB), the alpha-ketoacid precursor of methionine in the methionine recycle pathway. Ni-containing acireductone dioxygenase (Ni-ARD) produces methylthiopropionate, carbon monoxide and formate, and does not lie on the methionine recycle pathway.
  Evidence for the pathway: by sequence model
